Organism: Homo sapiens
Source: TRRUST v2
Content: regulatory links found by sentence-based text mining and checked by hand

Targets, direction not stated (2):
- CD40 (CD40 molecule): PMID 17031478
- ERBB2 (erb-b2 receptor tyrosine kinase 2): PMID 22899247

Transcription factor: XRCC6 (X-ray repair cross complementing 6)
